HNRNPR: innate immunity interactions
Curated in InnateDB. Organism: Homo sapiens.

- EEB physically associates with HNRNPR (physical association). anti bait coimmunoprecipitation, epithelial cell, prostate gland, PMID 24457600
- RNF2 (RING1B) physically associates with HNRNPR (physical association). anti bait coimmunoprecipitation, epithelial cell, prostate gland, PMID 24457600